Ligand: Gjb6
Organism: Mus musculus
Protein name: Gap junction beta-6 protein

Receptors in cell-cell communication lists:
Gjb6 (Gap junction beta-6 protein): listed by NeuronChatDB; Gap-junction-protein